ADGRA2 (Homo sapiens): relations recorded in Comparative Toxicogenomics Database
This database curates links between chemicals and genes. Its gene-to-gene pairs are inferred by rule, often only because both genes are linked to the same chemical, so the cited papers may not show a direct effect.

ADGRA2 has its expression controlled by NOG [PMID 27188386]; TGFB1 [PMID 30165855].
ADGRA2 is affected by 17beta-estradiol [PMID 22574217, 30165855]; 3-Nitrobenzanthrone [PMID 34036453]; Aflatoxin B2 alpha [PMID 30157460]; N(alpha)-methyl-L-tryptophan [PMID 31054353]; aflatoxin B1 [PMID 30157460]; aldehyde [PMID 25014914]; all-trans-retinoic acid [PMID 23724009, 33167477]; aristolochic acid A [PMID 33212167]; benzo[a]pyrene [PMID 27901495, 30157460, 32234424]; benzo[e]pyrene [PMID 30157460]; bisphenol A [PMID 30951980, 32028606]; butanal [PMID 26079696]; dorsomorphin [PMID 27188386]; doxorubicin [PMID 29803840]; entinostat [PMID 26272509, 27188386]; ethyl methanesulfonate [PMID 23649840]; isotretinoin [PMID 20436886]; methapyrilene [PMID 30157460]; methyl methanesulfonate [PMID 23649840]; nickel atom [PMID 25583101]; pentanal [PMID 26079696]; propanal [PMID 26079696]; sodium arsenite [PMID 28595984, 29361514, 34032870]; sulforaphane [PMID 31838189]; valproic acid [PMID 23179753, 24896083, 25979313, 26272509, 27188386, 28001369 and 1 more].